Automatic matches of the figure's words to Homo sapiens gene names (unchecked): MAPK13, MAPK14, XBP1, MAPK11, MAPK12, REN

Caption: PFTs at the cell surface of epithelial cells activate p38 MAPK that activates IRE-1 that induces splicing of xbp-1, which then turns on defense against PFTs. Residual activation of xbp-1 targets in the absence of the p38 MAPK pathway suggests there might be p38-independent activation of the ire-1-xbp-1 pathway in response to PFT as well (not shown). Independent of IRE-1 activation, p38 MAPK can also activate TTM-2 and other PFT defenses. Tunicamycin, which causes the accumulation of unfolded proteins in the ER, activates IRE-1 via a mechanism independent of the PFT and p38 MAPK.
Paper: Activation of the Unfolded Protein Response Is Required for Defenses against Bacterial Pore-Forming Toxin In Vivo . Larry J. Bischof, et al. PLoS Pathog. 2008 Oct;4(10):e1000176. PMC2553261, Figure 6
Pathway figure: Activation of the Unfolded Protein Response Is Required for Defenses against Bacterial Pore-Forming Toxin In Vivo
